Ortholog: ubiquitin carboxyl-terminal hydrolase 6/32
KEGG ortholog K11837
Symbol: USP6_32
EC: 3.4.19.12

[Functional classification]
- KEGG Orthology (KO) > Brite Hierarchies > Protein families: metabolism > Peptidases and inhibitors
- KEGG Orthology (KO) > Brite Hierarchies > Protein families: genetic information processing > Ubiquitin system
- Enzymes > 3. Hydrolases > 3.4  Acting on peptide bonds (peptidases) > 3.4.19  Omega peptidases > 3.4.19.12  ubiquitinyl hydrolase 1
- Peptidases and inhibitors > Cysteine peptidases > Family C19: ubiquitin-specific protease family
- Ubiquitin system > Deubiquitinating enzyme (DUB) > Ubiquitin-specific proteases (UBPs) > UBP/USP

[Genes in model organisms]
- Homo sapiens (human): USP32, USP6
- Mus musculus (house mouse): Usp32
- Drosophila melanogaster (fruit fly): Usp32
- Caenorhabditis elegans (nematode): cyk-3
- Rattus norvegicus (rat): Usp32
- Danio rerio (zebrafish): usp32

[Cross-references]
- GO: 0004843

[References]
- Ye Y et al. TRE17/USP6 oncogene translocated in aneurysmal bone cyst induces matrix metalloproteinase production via activation of NF-kappaB. Oncogene 29:3619-29 (2010) PMID:20418905
